5-fluoro-2'-deoxyuridine
Homo sapiens, Comparative Toxicogenomics Database, MeSH C576827

Interactions in context:
- DHFR protein affects the susceptibility to 5-fluoro-2'-deoxyuridine (PMID 27685866)
- FOLR1 protein affects the susceptibility to 5-fluoro-2'-deoxyuridine (PMID 27685866)
- GART protein affects the susceptibility to 5-fluoro-2'-deoxyuridine (PMID 27685866)
- MTHFD1 protein affects the susceptibility to 5-fluoro-2'-deoxyuridine (PMID 27685866)
- MTHFR protein affects the susceptibility to 5-fluoro-2'-deoxyuridine (PMID 27685866)
- TYMS protein affects the susceptibility to 5-fluoro-2'-deoxyuridine (PMID 27685866)
